# ATP synthasome

Organism: Rattus norvegicus
Source: CORUM
Purification: cosedimentation; transmission electron microscopy; electron tomography
Reference: PMID 12560333

Two additional members of complex have been described as ATP synthase g chain and ATP synthase f chain.

Subunits (17):
- Atp5f1e (ATP synthase F1 subunit epsilon): ATP synthase subunit epsilon, mitochondrial
- Atp5f1d (ATP synthase F1 subunit delta): ATP synthase subunit delta, mitochondrial
- Atp5mc1 (ATP synthase membrane subunit c locus 1): ATP synthase F
- Atp5f1c (ATP synthase F1 subunit gamma): ATP synthase subunit gamma, mitochondrial
- Atp5f1a (ATP synthase F1 subunit alpha): ATP synthase subunit alpha, mitochondrial
- Slc25a5 (solute carrier family 25 member 5): ADP/ATP translocase 2
- Atp5pd (ATP synthase peripheral stalk subunit d): ATP synthase subunit d, mitochondrial
- Atp5pf (ATP synthase peripheral stalk subunit F6): ATP synthase-coupling factor 6, mitochondrial
- Atp5mc2 (ATP synthase membrane subunit c locus 2): ATP synthase F
- mt-Atp6 (ATP synthase 6, mitochondrial): ATP synthase subunit a
- Atp5f1b (ATP synthase F1 subunit beta): ATP synthase subunit beta, mitochondrial
- Atp5pb (ATP synthase peripheral stalk-membrane subunit b): ATP synthase F
- Atp5po (ATP synthase peripheral stalk subunit OSCP): ATP synthase subunit O, mitochondrial
- mt-Atp8 (ATP synthase 8, mitochondrial): ATP synthase protein 8
- Slc25a3 (solute carrier family 25 member 3): Phosphate carrier protein, mitochondrial
- Atp5me (ATP synthase membrane subunit e): ATP synthase subunit e, mitochondrial
- Atp5mc3 (ATP synthase membrane subunit c locus 3): ATP synthase F

Synonyms: ATP synthase-PIC-ANC complex
Functions: mitochondrial ATP synthesis coupled proton transport
